Type: complex
Organism: Homo sapiens

Curated causal relations that act on it:
- PAMPs (stimulus) up-regulates the activity of [this complex] (indirect).
  Evidence (PMID 16037825): Among these sensors, members of the evolutionary conserved NLRs, together with AIM2 and pyrin, can assemble into a multimeric protein complex that is called the inflammasome (see poster).  An inflammasome assembles in response to a diverse range of pathogen-associated or danger-associated molecular patterns (PAMPs or DAMPs). The inflammasome platform leads to activation of caspase-1 through proximity-induced self-cleavage
- EIF2AK2 (Interferon-induced, double-stranded RNA-activated protein kinase) up-regulates the activity of [this complex] by binding.
  Evidence (PMID 22801494; Homo sapiens, HEK-293 cell): Here we identify a role for double-stranded RNA-dependent protein kinase (PKR, also known as EIF2AK2) in inflammasome activation. PKR physically interacts with several inflammasome components, including NOD-like receptor (NLR) family pyrin domain-containing 3 (NLRP3), NLRP1, NLR family CARD domain-containing protein 4 (NLRC4), absent in melanoma 2 (AIM2), and broadly regulates inflammasome activation.
- AIM2 (Interferon-inducible protein AIM2) is a component of [this complex].
  Evidence (PMID 30288079): Canonical inflammasomes form activation platforms for caspase-1. Their assembly depends on some dedicated cytosolic PRRs from the nucleotide-binding domain leucin-rich repeat (NLR) family including NLR and pyrin domain containing receptor 1 (NLRP1), NLRP3, and NLR and caspase recruitment domain containing receptor 4 (NLRC4); the AIM2-like receptors (ALR) family including absent in melanoma 2 (AIM2); or the tripartite motif (TRIM) family including pyrin.
- CASP1 (Caspase-1) is a component of [this complex].
  Evidence (PMID 30288079): Canonical inflammasomes form activation platforms for caspase-1. Their assembly depends on some dedicated cytosolic PRRs from the nucleotide-binding domain leucin-rich repeat (NLR) family including NLR and pyrin domain containing receptor 1 (NLRP1), NLRP3, and NLR and caspase recruitment domain containing receptor 4 (NLRC4); the AIM2-like receptors (ALR) family including absent in melanoma 2 (AIM2); or the tripartite motif (TRIM) family including pyrin.
- PYCARD (Apoptosis-associated speck-like protein containing a CARD) is a component of [this complex].
  Evidence (PMID 30288079): Canonical inflammasomes form activation platforms for caspase-1. Their assembly depends on some dedicated cytosolic PRRs from the nucleotide-binding domain leucin-rich repeat (NLR) family including NLR and pyrin domain containing receptor 1 (NLRP1), NLRP3, and NLR and caspase recruitment domain containing receptor 4 (NLRC4); the AIM2-like receptors (ALR) family including absent in melanoma 2 (AIM2); or the tripartite motif (TRIM) family including pyrin.

Regulated entity: AIM2 inflammasome
Identifier: SIGNOR-C222
Members: AIM2, CASP1, PYCARD